# Antimicrobials

Organism: Homo sapiens
Source: ImmPort immune gene lists

Genes (514):
IKBKE, AHNAK, IFNB1, IFNLR1, SFTPA2, JAK1, SLC22A17, CHIT1, VIM, PML, DCD, CYLD, IL7R, DEFB108F, CAMP, PCSK2, 100130154, KNG1, SKIC2, S100A9, 729523, EIF2AK2, R3HDML, CSK, CD86,
CCL7, SPAG11B, CCL13, KCNH2, PCSK1, IFNAR2, RBP7, DEFA3, FABP7, KLKB1, DUOX2, LANCL1, IRF9, DEFB107A, TMPRSS6, TRIM5, SLC40A1, AGER, PRTN3, TFR2, TMSB10, DEFB130A, CTSG, TLR4, IL4,
CETP, CXCL6, APOM, LCN2, ORM2, NOX1, AEN, NOS2, IL18, DEFB131B, IFNAR1, UMODL1, IFNL2, RIGI, TCF7L2, LCNL1, TMSB4XP8, CCL22, MAP2K2, LEP, IRF1, BPIFC, SFTPD, MX2, DUOX1,
FABP5, IL1A, DEFB133, PF4, S100A5, CXCL10, S100A10, DEFB113, LALBA, PGLYRP3, DEFB105A, SPAG11A, CXCL16, ACO1, 6436, TNFSF10, BECN1, CSRP1, OASL, PDF, NOX5, RSAD2, DEFA4, STAB2, CCL20,
LCN12, CCL5, RBP4, VCAM1, CXCL2, LCN8, DDX17, IL22, PF4V1, CCL27, LCN9, TGFB1, DEFB105B, DEFB107B, DEFB115, RNASE3, DEFB108B, CXCL9, BPIFB1, MAPK1, FABP6, HRG, CCR8, PLSCR1, IL10,
TMSB4Y, MUC4, LCN1P1, SLC11A1, F2RL1, CCL4L1, TFRC, LYZ, CXCR1, DEFB124, CXCL14, DEFB131C, CD14, CCR6, ZYX, LEAP2, CCL18, PRDX2, HTR1A, TNFRSF10A, COLEC12, DEFA5, RNASE2, ADAR, RELA,
NLRX1, DEFB4A, PI3, BPIFB6, ANXA6, ITGAV, DEFB128, VTN, LCN15, ELN, GRK2, PDGFRA, DEFB131A, MMP12, SOCS1, LPA, IRF7, TAFA5, S100A7, PTGS2, TMSB15B, PGC, FURIN, VEGFA, HFE,
DEFB118, GNLY, SOD1, FASLG, BPIFB2, BPI, ZC3HAV1, CXCL1, 731414, HTN3, S100A8, NOS1, BPIFA2, XCL2, MAPK8, EED, ACTA1, TKFC, RNASEL, DEFB114, DMBT1, MARCO, CXCR6, PTK2, TXK,
IL15, CYBB, 730963, IL6, CD40LG, PTX3, CELA1, STAT1, CXCR4, PIK3CG, IDO1, CST4, PLAU, AZU1, WNT5A, FABP4, S100A16, UNC93B1, ACKR2, CCR10, MBL3P, TPM2, C8G, CCL1, MAPT,
CD81, LTB4R, IFNGR1, TNFRSF10B, DEFB135, FCN2, DEFB126, IL17A, PI15, CRABP1, APOBEC3F, MX1, IFN1@, ADIPOQ, CCR5, DEFA7P, CDH1, PMP2, PPBP, IL2, REG3G, DEFB103B, TNFSF11, MIF, LCN1,
DEFA1B, TLR1, FGF2, PLAAT4, TNFAIP3, ARRB1, IFNA1, SRC, BCL3, LBP, LCN10, S100A14, CCR7, SERPIND1, CXCL8, ILK, RBP2, LIMS1, CCR1, GBP2, CCL21, PDGFRB, PAEP, SP1, ALB,
LRP1, HDAC1, EPPIN, GNAI1, 100134379, MAPK3, DEFB106B, DEFB127, LMBR1, CLDN4, CXCL3, APOH, CCL4L2, APOBEC3H, SPINK5, HJV, NEDD4, IL1B, BPIFA1, LMBR1L, IFIH1, LTF, ELANE, DEFB104B, CD8A,
DLL4, IFNG, BPHL, S100Z, CCL23, DEFB129, MASP1, DEFB125, SOCS3, ACTG1, CXCL11, PTGDS, IREB2, CCL24, S100A7A, HAMP, DEFA6, APOBEC3A, MPO, CCR4, CXCL5, A2M, TMSB15A, BPIFB3, CCL3L3,
JUND, PGLYRP1, NFKB1, FABP9, OLR1, S100G, ZC3HAV1L, HMGB1, S100A3, RBP1, STAT3, TRAF3, DCK, HCK, CTSS, TBK1, TAFA1, RBP5, PTGDR, DEFB117, BACH2, ELAVL1, NEO1, PDCD1, DEFB123,
SEMG1, CCL14, TLR3, PTK2B, DEFB110, OBP2A, IL13, FABP3, CTSL, CCL3L1, MUC5AC, F2R, DES, KLRK1, SLC29A3, ROBO3, CCL16, TNFSF4, COLEC10, CCL15, IRF3, RN7SL1, PPIA, WFIKKN1, DEFA1A3,
CCR3, TAFA4, SYTL1, MASP2, MMP9, CCL11, IL12B, S100A11, S100A1, DEFB112, S100A12, DEFB132, PPARG, S100A6, MAP2K1, CCL8, IL27, TNF, TLR7, DEFB136, AQP9, 100134289, BIRC5, ARG2, ANOS1,
GDF15, NOX4, B2M, PGLYRP4, PRDX1, APOD, SLPI, CRP, FABP12, JAK2, FABP2, ABCC4, 100131433, NFKBIZ, MAPK14, S100P, NOX3, CCL19, CXCL13, BPIFB4, ISG20L2, DEFB121, OAS1, S100B, HMOX1,
DHX58, HLA-B, VDR, ORM1, PDYN, OBP2B, CD4, STING1, CCL28, BPIFA3, CCL2, TINAGL1, PENK, DEFB130B, DAXX, NOD1, CCL15-CCL14, TK2, DEFB134, HTN1, S100A2, CCL17, CCL3, LTA, PPP4C,
SEPTIN7, TMSB4X, LTBP1, IFNL1, IRF5, SEMG2, ACKR4, CXCL12, TAFA2, WFDC2, DEFB103A, ISG20, FGA, CCL25, PGLYRP2, SERPINA3, TAFA3, GRN, DEFB119, MSR1, RNASE7, XCL1, CD40, DEFB116, DEFB104A,
MAVS, PLA2G2A, DEFB1, APOBEC3C, TYK2, APOBEC3G, 100130969, GFAP, S100A13, NOD2, DEFB4B, MBL2, TRIM27, JUN, CCL4, TPT1, PROC, CREB1, DEFA1, ECD, 192343, CRABP2, TANK, TCHHL1, PLTP,
NDRG1, CACYBP, BST2, ISG15, SFTPA1, CCL26, TLR2, DEFB106A, FGR, LCN6, HGF, TRIM22, TLR8, S100A7P3
